UGT2B7 (Homo sapiens): relations recorded in KEGG
These relations were computed from reaction records, so a cited paper may support only one of the underlying steps.

UGT2B7 catalyses a step that follows the step catalysed by ENTPD3; EXTL3; GBGT1; GCNT3; GCNT4; PLOD3; PNPT1.
UGT2B7 catalyses a step that precedes the step catalysed by AK3; ENTPD3; ENTPD5; EXTL3; GBGT1; GCNT3; GCNT4; PLOD3; PNPT1.